Possible Homo sapiens genes, matched automatically to the figure's text: CXCL2, APCS, CXCL1, CXCL13, CXCL3, CXCL9, TLR6, C3AR1, PF4, PPBP, CXCL10, CXCL5, C5AR1, CXCL12, IFNAR1, ACKR3, TLR5, CCR1, CCR6, CXCL8, TLR10, CXCL14, IFNA2, IFNA4, CXCR5, CCR9, CCR3, CCR4, CCR5, CXCL11, CXCR2, IFNA1, ACKR4, IFNW1, IFNK, CCR2, CXCL6, TLR3, IFNA14, IFNA16, IFNA21, IFNB1, TLR9, TLR7, CXCR4, CXCR6, CXCR1, TLR4, CCR7, IFNA13, TLR1, IFNA17, XCR1, CX3CR1, CCR8, TLR8, CCRL2, CXCR3, IFNA10, TLR2, CCR10, IFNA8, ACKR2, IFNA6, IFNA7, IFNA5

Caption: A. Anaphylatoxins are produced and act locally within the immunological synapses. Both T cells and APCs synthesize C3a and C5a and express their cognate receptors. B. Systemically or locally produced C3a and C5a regulate APC function through the production of cytokines, chemokines and interferons. C3aR/C5aR signaling may occur on APCs as well as other cell types and synergize with TLRs, NLRs and NOD-like receptors. AP, alternative pathway; APC, antigen presenting cell; TLR, Toll-like receptor; RLR, retinoic acid-inducible gene I-like receptors; NLR, nucleotide-binding oligomerization domain (NOD)-like receptors; IFNAR, interferon α receptor; MHC, major histocompatibility complex; CCR5; C-C chemokine receptor type 5.
Paper: Role and mechanism of action of complement in regulating T cell immunity. Jason R Dunkelberger, et al. Mol Immunol. ;47(13):2176-2186. PMC2923545, F3
Pathway figure: Role and mechanism of action of complement in regulating T cell immunity
